MNXR200522: reaction in the MetaNetX namespace

Reaction: alpha-D-glucose 1,6-bisphosphate + beta-D-fructose 6-phosphate = alpha-D-glucose 1-phosphate + beta-D-fructose 1,6-bisphosphate
Mass and charge balanced.
Compounds:
- alpha-D-glucose 1,6-bisphosphate (MNXM1102141; chebi:58392), C6H10O12P2, charge -4, SMILES O=P([O-])([O-])OC[C@H]1O[C@H](OP(=O)([O-])[O-])[C@H](O)[C@@H](O)[C@@H]1O
- beta-D-fructose 6-phosphate (MNXM1107898; chebi:57634), C6H11O9P, charge -2, SMILES O=P([O-])([O-])OC[C@H]1O[C@](O)(CO)[C@@H](O)[C@@H]1O
- alpha-D-glucose 1-phosphate (MNXM1364214; chebi:58601), C6H11O9P, charge -2, SMILES O=P([O-])([O-])O[C@H]1O[C@H](CO)[C@@H](O)[C@H](O)[C@H]1O
- beta-D-fructose 1,6-bisphosphate (MNXM1364229; chebi:32966), C6H10O12P2, charge -4, SMILES O=P([O-])([O-])OC[C@H]1O[C@](O)(COP(=O)([O-])[O-])[C@@H](O)[C@@H]1O
EC numbers: 2.7.1.M33

The same reaction in each source database:
- MetaCyc RXN-24071: beta-D-fructofuranose 1,6-bisphosphate + alpha-D-glucopyranose 1-phosphate <=> beta-D-fructofuranose 6-phosphate + alpha-D-glucose 1,6-bisphosphate
